MNXR163750: dimethylallyl-diphosphate:all-trans-lycopene dimethylallyltransferase (hydrating, nonaflavuxanthin-forming)

Reaction: Reduced acceptor + diphosphate + Nonaflavuxanthin = dimethylallyl diphosphate + all-trans-lycopene + Acceptor + H2O
Not balanced or not checked.
Compounds:
- Reduced acceptor (MNXM1102419; keggC:C00030)
- diphosphate (MNXM11; chebi:33019), HO7P2, charge -3, SMILES [H]OP(=O)([O-])OP(=O)([O-])[O-]
- Nonaflavuxanthin (MNXM814727; keggC:C22056), C45H64O, charge 0, SMILES C=C(C)[C@@H](C/C=C(\C)CO)CC/C(C)=C/C=C/C(C)=C/C=C/C(C)=C/C=C/C=C(C)/C=C/C=C(C)/C=C/C=C(\C)CCC=C(C)C
- dimethylallyl diphosphate (MNXM132; chebi:57623), C5H9O7P2, charge -3, SMILES CC(C)=CCOP(=O)([O-])OP(=O)([O-])[O-]
- all-trans-lycopene (MNXM1364638; chebi:15948), C40H56, charge 0, SMILES CC(C)=CCC/C(C)=C/C=C/C(C)=C/C=C/C(C)=C/C=C/C=C(C)/C=C/C=C(C)/C=C/C=C(\C)CCC=C(C)C
- Acceptor (MNXM8975; keggC:C00028)
- H2O (WATER; mnx:WATER), H2O, charge 0, SMILES [H]O[H]
EC numbers: 2.5.1.149 (lycopene elongase/hydratase (flavuxanthin-forming))

The same reaction in each source database:
- KEGG R12283 (dimethylallyl-diphosphate:all-trans-lycopene dimethylallyltransferase (hydrating, nonaflavuxanthin-forming)): Dimethylallyl diphosphate + Lycopene + Acceptor + H2O <=> Nonaflavuxanthin + Reduced acceptor + Diphosphate
